# fructoselysine 3-epimerase
EC 5.1.3.41
Class: Isomerases > Racemases and epimerases > Acting on carbohydrates and derivatives
Systematic name: D-fructosyl-L-lysine 3-epimerase
Also called: frlC (gene name)

Reaction
  N6-(D-fructosyl)-L-lysine = N6-(D-psicosyl)-L-lysine

Reactions in KEGG
  Fructoselysine <=> Psicoselysine (R11720)

Substrates
  N6-(D-fructosyl)-L-lysine

Products
  N6-(D-psicosyl)-L-lysine

Comment
  The enzyme, characterized from the bacterium Escherichia coli, is involved in the catabolism of fructoseamines, amino acid sugar complexes that are formed non-enzymically.

Orthologs
  fructoselysine 3-epimerase (frlC, K10709): E. coli frlC

History
  EC 5.1.3.41 created 2017

References
  Wiame E and Van Schaftingen E. Fructoselysine 3-epimerase, an enzyme involved in the metabolism of the unusual Amadori compound psicoselysine in Escherichia coli. Biochem J 378:1047-52 (2004) PMID:14641112
